[histone H3]-lysine9 N-trimethyltransferase SUV39H
KEGG ortholog K11419
Symbol: SUV39H, CLR4
EC: 2.1.1.355

Reactions catalysed:
* Protein lysine + S-Adenosyl-L-methionine <=> Protein N6-methyl-L-lysine + S-Adenosyl-L-homocysteine (R03875)
* S-Adenosyl-L-methionine + Protein N6-methyl-L-lysine <=> S-Adenosyl-L-homocysteine + Protein N6,N6-dimethyl-L-lysine (R04866)
* S-Adenosyl-L-methionine + Protein N6,N6-dimethyl-L-lysine <=> S-Adenosyl-L-homocysteine + Protein N6,N6,N6-trimethyl-L-lysine (R04867)

Pathways:
* Lysine degradation (map00310)
* Metabolic pathways (map01100)

Functional classification:
* KEGG Orthology (KO) > Brite Hierarchies > Protein families: genetic information processing > Chromosome and associated proteins
* Enzymes > 2. Transferases > 2.1  Transferring one-carbon groups > 2.1.1  Methyltransferases > 2.1.1.355  [histone H3]-lysine9 N-trimethyltransferase
* Chromosome and associated proteins > Eukaryotic type > Histone modification proteins > HMTs (histone methyltransferases) > HKMTs (histone lysine methyltransferases)
* Chromosome and associated proteins > Eukaryotic type > Heterochromatin formation proteins > Other heterochromatin formation proteins

Genes in model organisms:
* Homo sapiens (human): SUV39H1, SUV39H2
* Mus musculus (house mouse): Suv39h1, Suv39h2
* Drosophila melanogaster (fruit fly): Su(var)3-9
* Rattus norvegicus (rat): Suv39h1, Suv39h2
* Danio rerio (zebrafish): suv39h1b, suv39h1a
* Schizosaccharomyces pombe (fission yeast): clr4

Cross-references:
* GO: 0046974

References:
* Ait-Si-Ali S et al. A Suv39h-dependent mechanism for silencing S-phase genes in differentiating but not in cycling cells. EMBO J 23:605-15 (2004) doi:10.1038/sj.emboj.7600074
